A compound

Properties
  Formula: C21H39N7O12
  Exact mass: 581.2657
  Mol weight: 581.57

Reactions
  ATP + this compound <=> ADP + Streptomycin 6-phosphate (R02225, EC 2.7.1.72)
  ATP + this compound <=> Diphosphate + 3''-Adenylylstreptomycin (R02226, EC 2.7.7.47)
  ATP + this compound <=> ADP + Streptomycin 3''-phosphate (R02227, EC 2.7.1.87)
  Streptomycin 6-phosphate + H2O <=> this compound + Orthophosphate (R02228, EC 3.1.3.39)

Pathways
  Streptomycin biosynthesis (map00521)
  Metabolic pathways (map01100)
  Biosynthesis of secondary metabolites (map01110)

Classification
  Compounds with biological roles > Antibiotics > Aminoglycosides > Streptidines
  Pesticides > Pesticides > Fungicides > Antibiotic fungicides
  Secondary metabolites in pathway maps [br08011.html] > Biosynthetic pathways and modules of secondary metabolites

Name of this compound: Streptomycin
KEGG compound C00413

Comment
  Same as: D08531

Cross-references
  CAS: 57-92-1
  PubChem: 3703
  PDB-CCD: SRY[PDBj]
  NIKKAJI: J4.500D
